Inactive ribonuclease PH (rph, b3643, UniProt P0CG19); also called RNase PH, tRNA nucleotidyltransferase

Organism: Escherichia coli K-12 MG1655
Location: Cytoplasmic
General function: Cell cycle control, cell division, chromosome partitioning
Specific function: Phosphorolytic exoribonuclease that removes nucleotide residues following the -CCA terminus of tRNA and adds nucleotides to the ends of RNA molecules by using nucleoside diphosphates as substrates. Also acts to regulate the attenuation of pyrE

Reactions:
tRNA(n+1) + Inorganic phosphate => tRNA(n) + a nucleoside diphosphate

Metabolites:
Inorganic phosphate

Gene Ontology:
Function: 3'-5' exonuclease activity; 3'-5'-exoribonuclease activity; binding; catalytic activity; exonuclease activity; hydrolase activity; hydrolase activity, acting on ester bonds; nuclease activity; nucleic acid binding; ribonuclease activity; RNA binding; tRNA binding; tRNA-specific ribonuclease activity
Process: cellular macromolecule metabolic process; macromolecule metabolic process; metabolic process; ncRNA metabolic process; RNA metabolic process; RNA processing; tRNA metabolic process; tRNA processing

References:
PMID 9278503, PMID 7686882, PMID 16738553, PMID 8501045